Regulated operon: yckC
Organism: Bacillus subtilis 168
Source: DBTBS 4.1

Genes
Genes Synonyms Direction Genome position Function COG ID
yckC
+ 369236..369691 COG1714S

Operon evidence: Northern blotting (0.5 kb transcript)
Reference: BSORF

Promoters

No Data

Terminator

Terminator sequence Absolute position Position from stop codon Free energy [kcal/mol] Downstream of
AGAAAGAGCGAATAATGGTTCGCTCTTTTTATTTTTATGC
     >>>>>>>>    <<<<<<<<
369682..369701
-9..10
-13.5
yckC
